Text mining of the figure suggests these Drosophila melanogaster genes: Sdr, als, InR, chico, S6k, tor, mTor, Akt, AkhR, Akh, svs, upd2

Caption: Insulin resistance and feedback in the Drosophila fat body. Schematic depiction of a Drosophila fat body cell illustrating gene products that might contribute to primary (blue text) and secondary (magenta text) mechanisms of insulin resistance. Primary mechanisms: alterations of insulin receptor (InR) or any downstream components of the insulin/IGF-like signaling (IIS) pathway lead to insulin resistance. Target of rapamycin (TOR) and Jun-N-terminal kinase (JNK) pathways are proposed to negatively regulate IIS signaling and thus contribute to insulin resistance. Lipid accumulation [which occurs when flies are fed a high-sugar diet (HSD); see main text] leads to PKC activation, which contributes to insulin resistance through negative feedback on IIS. Secondary mechanisms: the secreted insulin-binding proteins Imp-L2, Secreted decoy of InR (SDR) and Acid-labile subunit (ALS) cause insulin resistance by interfering with the binding of insulin to its receptor. IIS triggers membrane localization of an unknown Drosophila glucose transporter (Glut?) through membrane fusion of lipid rafts to facilitate removal of hemolymph glucose, and defects in this glucose transporter or its trafficking might lead to insulin resistance. AKH stimulates lipolysis (involving AkhR and PKA), and defects in this pathway lead to obesity. AKH also increases hemolymph glucose through unknown mechanisms that likely involve gluconeogenesis and breakdown of glycogen, and might contribute to hyperglycemia in diabetic states. Fat body secreted factors (endocrine, lower right) Unpaired2 (Upd2) and insulin-like peptide 6 (Ilp6) might contribute to insulin resistance in certain nutritional states. PKA, Protein kinase A; AKH, Adipokinetic hormone; AkhR, Adipokinetic hormone receptor; ER, endoplasmic reticulum; SVs, secretory vesicles; MT, mitochondrion. Positive pathways are shown by black arrows; inhibitory pathways are shown by red lines. Limited data exists for pathways indicated by hatched lines. See main text for additional discussion.
Paper: Using Drosophila to discover mechanisms underlying type 2 diabetes. Ronald W. Alfa, et al. Dis Model Mech. 2016 Apr 1;9(4):365-376. PMC4852505, F4
Pathway figure: Insulin resistance and feedback in the Drosophila fat body
